GRM3-AS1 (Homo sapiens): relations recorded in Comparative Toxicogenomics Database

GRM3-AS1 is affected by gold molecular entity [PMID 34973136].